Ageing-dependent decline in thyroid activity, leading to compensatory increases in cellular D1 activity and thyroid hormone metabolites that may, through non-genomic pathways, be involved in amelioration of ageing related metabolic disturbances
(Healthy) Ageing: Focus on Iodothyronines. Pieter de Lange, et al. Int J Mol Sci. 2013 Jul;14(7):13873-13892. PMC3742223, F1

Ageing-dependent decline in thyroid activity, leading to compensatory increases in cellular D1 activity and thyroid hormone metabolites that may, through non-genomic pathways, be involved in amelioration of ageing related metabolic disturbances. For abbreviations: see text. * The conversion of T3 into T2 occurs via a D1 independent, as yet unidentified pathway.

Possible Homo sapiens genes, matched automatically to the figure's text: SIRT1, INSR, INS, TRO, IMPACT
